Regulon: HypR regulon
Species: Shewanella sp MR-7
Database: RegPrecise 3
Biological process: Proline and 4-hydrohyproline utilization
Effector: Proline; 4-hydroxyproline
Regulator family: GntR/Others
Regulator locus tag: Shewmr7_1588
Regulog: HypR - Shewanellaceae
Regulator type: Transcription factor
Regulation mode: activator (repressor)
Size: 1 genes in 1 operons
Method: comparative genomics reconstruction; positions are relative to the first gene's start codon

Regulated operons:
Operon putA
  Site: ATTGTATACAAA at -77 (score 5.4)
  putA (Shewmr7_0850): Proline dehydrogenase (EC 1.5.99.8) (Proline oxidase) / Delta-1-pyrroline-5-carboxylate dehydrogenase (EC 1.5.1.12)
